Organism: Pseudomonas aeruginosa PAO1
Location: Cell inner membrane; Multi-pass membrane protein
General function: Involved in prenyltransferase activity
Specific function: Synthesis of 3-octaprenyl-4-hydroxybenzoate

## Reactions
all-trans-Polyprenyl diphosphate + 4-Hydroxybenzoic acid + Geranyl-PP <=> 4-Hydroxy-3-polyprenylbenzoate + Pyrophosphate

## Pathways
Metabolic pathways (pae01100); Ubiquinone and other terpenoid-quinone biosynthesis (pae00130)

## Metabolites
3-Octaprenyl-4-hydroxybenzoate; 4-Hydroxy-3-polyprenylbenzoate; 4-Hydroxybenzoic acid; Geranyl-PP; Octaprenyl diphosphate; Pyrophosphate

## Gene Ontology
Component: cell part; integral to membrane; intrinsic to membrane; membrane part
Function: catalytic activity; prenyltransferase activity; transferase activity; transferase activity, transferring alkyl or aryl (other than methyl) groups
Process: biosynthetic process; metabolic process

Protein: 4-hydroxybenzoate octaprenyltransferase (ubiA, PA5358); also called 4-HB polyprenyltransferase